3-oxoisoapionate 4-phosphate (cpd38099) in ModelSEED biochemistry

formula C5H6O9P, charge -3; SMILES O=C([O-])C(O)(CO)C(=O)COP(=O)([O-])[O-]; InChIKey TXTFWFIPNSYGGP-UHFFFAOYSA-K

Synonyms: 2-hydroxy-2-(hydroxymethyl)-3-oxo-4-(phosphonooxy)butanoate

MetaCyc CPD-22560; ChEBI 141357

Formed in:
- ATP + 3-oxoisoapionate <=> ADP + H+ + 3-oxoisoapionate 4-phosphate (rxn54212)
Consumed in:
- H+ + 3-oxoisoapionate 4-phosphate <=> CO2 + Erythrulose 1-phosphate (rxn54213)
- H2O + 3-oxoisoapionate 4-phosphate => H+ + Glycolate + 3-Phosphoglycerate (rxn54214)